Pyrimidine Biosynthesis in Homo sapiens
Subsystem of iAT_PLT_636, a genome-scale metabolic model of Homo sapiens. It holds 1 reaction and 1 gene.

1. Uridine kinase  ATPUridine, EC 2.7.1.48, 2.7.1.213
   ATP + Uridine => ADP + H+ + UMP  (cytosol)
   Genes: UCK1
   Rhea 16828, 16826; KEGG R00964; MetaNetX MNXR105162